Gene list: ACYL_LIPID_METABOLISM_FAMILY_WAX_SYNTHASE
Species: Arabidopsis thaliana
Database: PlantGSEA
Description: Acyl Lipid Metabolism Family ,Wax Synthase
Collection: TAIR Gene Family

Genes (12):
AT5G55330, AT5G55340, AT5G55320, AT1G34500, AT5G55380, ASAT1, AT5G51420, AT5G55360, AT1G34490, AT1G34520, AT5G55370, AT5G55350
